Ttc7 (MGI:MGI:1920999)
Organism: Mus musculus
Type: Gene Ontology causal activity model

Annotated activities:
- Ttc7 acts causally upstream of or within hemopoiesis [mutant phenotype: PMID 15155459]
- Ttc7 acts causally upstream of or within intracellular iron ion homeostasis [mutant phenotype: PMID 15155459]